Reaction: 1-O-(2-acetamido-2-deoxy-alpha-D-glucopyranosyl)-1D-myo-inositol acetylhydrolase
KEGG reaction R09651

Equation
1-O-(2-Acetamido-2-deoxy-alpha-D-glucopyranosyl)-1D-myo-inositol + H2O <=> 1-O-(2-Amino-2-deoxy-alpha-D-glucopyranosyl)-1D-myo-inositol + Acetate

Compounds
- H2O (C00001, H2O)
- Acetate (C00033, C2H4O2)
- 1-O-(2-Amino-2-deoxy-alpha-D-glucopyranosyl)-1D-myo-inositol (C19702, C12H23NO10)
- 1-O-(2-Acetamido-2-deoxy-alpha-D-glucopyranosyl)-1D-myo-inositol (C19784, C14H25NO11)

Substrate-product pairs
- 1-O-(2-Amino-2-deoxy-alpha-D-glucopyranosyl)-1D-myo-inositol / 1-O-(2-Acetamido-2-deoxy-alpha-D-glucopyranosyl)-1D-myo-inositol (RC00166)
- Acetate / 1-O-(2-Acetamido-2-deoxy-alpha-D-glucopyranosyl)-1D-myo-inositol (RC00300)

Enzymes
- N-acetyl-1-D-myo-inositol-2-amino-2-deoxy-alpha-D-glucopyranoside deacetylase (EC 3.5.1.103)

Cross-references
- RHEA: 26183
